Organism: Prochlorococcus marinus (strain MIT 9313)

Sub-pathway: quinolinate from iminoaspartate
Step 1 of 1: Quinolinate synthase, gene nadA (PMT_0661), UniProt Q7V7S6, EC 2.5.1.72
  iminosuccinate + dihydroxyacetone phosphate => quinolinate + phosphate + 2 H2O + H(+) [RHEA:25888]
  Cofactors: [4Fe-4S] cluster
  Location: Cytoplasm
  Evidence for the pathway: by sequence model

Pathway: NAD(+) biosynthesis (cofactor biosynthesis) in Prochlorococcus marinus (strain MIT 9313).
